Pentylenetetrazole
Rattus norvegicus, Comparative Toxicogenomics Database, MeSH D010433

Pentylenetetrazole results in increased expression of protein:
- Ager, App, Bace1, Igf1, Mmp9 (PMID 32653415)
- Bdnf (PMID 11279263)
- Casp3 (PMID 33771525)
- Fos (PMID 11421588)

Pentylenetetrazole results in increased expression of mRNA:
- Akt1, Casp3, Rps6 (PMID 34266355)
- App (PMID 9720974)
- Bdnf (PMID 11279263)
- Fos (PMID 1380685)

Pentylenetetrazole results in increased activity of protein:
- Ache, Cat, Gsr, Mpo, Xdh (PMID 35833322)

Pentylenetetrazole results in decreased expression of protein:
- Cat, Sod1 (PMID 16122723)
- Gcg (PMID 32653415)

Pentylenetetrazole results in decreased phosphorylation of protein:
- Gsk3b (PMID 32653415)

Pentylenetetrazole results in increased phosphorylation of protein:
- Mapt (PMID 32653415)

Pentylenetetrazole results in decreased expression of mRNA:
- Pdyn (PMID 1465197)

Pentylenetetrazole results in increased cleavage of protein:
- Pdyn (PMID 1465197)

Interactions in context:
- Vitamin U inhibits the reaction [Pentylenetetrazole results in increased activity of ACHE protein] (PMID 35833322)
- Sitagliptin Phosphate inhibits the reaction [Pentylenetetrazole results in increased expression of AGER protein] (PMID 32653415)
- Topiramate inhibits the reaction [Pentylenetetrazole results in increased expression of AKT1 mRNA] (PMID 34266355)
- Dizocilpine Maleate inhibits the reaction [Pentylenetetrazole results in increased expression of APP mRNA] (PMID 9720974)
- Pentobarbital inhibits the reaction [Pentylenetetrazole results in increased expression of APP mRNA] (PMID 9720974)
- Sitagliptin Phosphate inhibits the reaction [Pentylenetetrazole results in increased expression of APP protein] (PMID 32653415)
- Sitagliptin Phosphate inhibits the reaction [Pentylenetetrazole results in increased expression of BACE1 protein] (PMID 32653415)
- Sitagliptin Phosphate inhibits the reaction [Pentylenetetrazole results in increased expression of BDNF protein] (PMID 32653415)
- Thiamine inhibits the reaction [Pentylenetetrazole results in increased expression of CASP3 protein] (PMID 33771525)
- Topiramate inhibits the reaction [Pentylenetetrazole results in increased expression of CASP3 mRNA] (PMID 34266355)
- Vitamin U inhibits the reaction [Pentylenetetrazole results in increased activity of CAT protein] (PMID 35833322)
- delta-hexachlorocyclohexane inhibits the reaction [Pentylenetetrazole results in increased expression of FOS mRNA] (PMID 7534335)
- delta-hexachlorocyclohexane inhibits the reaction [Pentylenetetrazole results in increased expression of FOS protein] (PMID 7534335)
- Dizocilpine Maleate inhibits the reaction [Pentylenetetrazole results in increased expression of FOS protein] (PMID 11421588)
- Nifedipine inhibits the reaction [Pentylenetetrazole results in increased expression of FOS protein] (PMID 7534335)
- Sitagliptin Phosphate inhibits the reaction [Pentylenetetrazole results in decreased expression of GCG protein] (PMID 32653415)
- Sitagliptin Phosphate inhibits the reaction [Pentylenetetrazole results in decreased phosphorylation of GSK3B protein] (PMID 32653415)
- Vitamin U inhibits the reaction [Pentylenetetrazole results in increased activity of GSR protein] (PMID 35833322)
- Sitagliptin Phosphate inhibits the reaction [Pentylenetetrazole results in increased expression of IGF1 protein] (PMID 32653415)
- Sitagliptin Phosphate inhibits the reaction [Pentylenetetrazole results in increased phosphorylation of MAPT protein] (PMID 32653415)
- Sitagliptin Phosphate inhibits the reaction [Pentylenetetrazole results in increased expression of MMP9 protein] (PMID 32653415)
- Vitamin U inhibits the reaction [Pentylenetetrazole results in increased activity of MPO protein] (PMID 35833322)
- Topiramate inhibits the reaction [Pentylenetetrazole results in increased expression of RPS6 mRNA] (PMID 34266355)
- Vitamin U inhibits the reaction [Pentylenetetrazole results in increased activity of XDH protein] (PMID 35833322)

Effects on cell and tissue processes:
- Pentylenetetrazole affects acetylcholine metabolic process, in Hippocampus (PMID 32653415)
- [Pentylenetetrazole affects acetylcholine metabolic process] which results in decreased abundance of Acetylcholine, in Hippocampus (PMID 32653415)
- Sitagliptin Phosphate inhibits the reaction [[Pentylenetetrazole affects acetylcholine metabolic process] which results in decreased abundance of Acetylcholine], in Hippocampus (PMID 32653415)
- Pentylenetetrazole results in increased apoptotic chromosome condensation, in Hippocampus, Pyramidal Cells (PMID 34266355)
- Topiramate inhibits the reaction [Pentylenetetrazole results in increased apoptotic chromosome condensation], in Hippocampus, Pyramidal Cells (PMID 34266355)
- Pentylenetetrazole results in decreased cAMP-dependent protein kinase activity, in Hippocampus (PMID 32653415)
- Sitagliptin Phosphate inhibits the reaction [Pentylenetetrazole results in decreased cAMP-dependent protein kinase activity], in Hippocampus (PMID 32653415)
- Pentylenetetrazole affects cAMP metabolic process, in Hippocampus (PMID 32653415)
- [Pentylenetetrazole affects cAMP metabolic process] which results in decreased abundance of Cyclic AMP, in Hippocampus (PMID 32653415)
- Sitagliptin Phosphate inhibits the reaction [[Pentylenetetrazole affects cAMP metabolic process] which results in decreased abundance of Cyclic AMP], in Hippocampus (PMID 32653415)
- Pentylenetetrazole affects cGMP metabolic process, in Hippocampus (PMID 33771525)
- Pentylenetetrazole affects cGMP metabolic process, in Cerebral Cortex (PMID 33771525)
- [Pentylenetetrazole affects cGMP metabolic process] which results in increased abundance of Cyclic GMP, in Hippocampus (PMID 33771525)
- [Pentylenetetrazole affects cGMP metabolic process] which results in increased abundance of Cyclic GMP, in Cerebral Cortex (PMID 33771525)
- Thiamine inhibits the reaction [[Pentylenetetrazole affects cGMP metabolic process] which results in increased abundance of Cyclic GMP], in Hippocampus (PMID 33771525)
- Thiamine inhibits the reaction [[Pentylenetetrazole affects cGMP metabolic process] which results in increased abundance of Cyclic GMP], in Cerebral Cortex (PMID 33771525)
- Pentylenetetrazole results in increased chemosensory behavior (PMID 34266355)
- [Pentylenetetrazole results in increased chemosensory behavior] which results in increased abundance of gamma-Aminobutyric Acid, in Brain (PMID 34266355)
- Topiramate inhibits the reaction [Pentylenetetrazole results in increased chemosensory behavior] (PMID 34266355)
- Topiramate inhibits the reaction [[Pentylenetetrazole results in increased chemosensory behavior] which results in increased abundance of gamma-Aminobutyric Acid], in Brain (PMID 34266355)
- Pentylenetetrazole results in increased detection of oxidative stress, in Brain (PMID 35833322)
- Pentylenetetrazole results in increased detection of oxidative stress, in Cerebral Cortex (PMID 33771525)
- Pentylenetetrazole results in increased detection of oxidative stress, in Hippocampus (PMID 33771525, 34266355)
- [Pentylenetetrazole results in increased detection of oxidative stress] which results in increased abundance of 8-Hydroxy-2'-Deoxyguanosine, in Cerebral Cortex (PMID 33771525)
- [Pentylenetetrazole results in increased detection of oxidative stress] which results in increased abundance of 8-Hydroxy-2'-Deoxyguanosine, in Hippocampus (PMID 33771525)
- [Pentylenetetrazole results in increased detection of oxidative stress] which results in increased abundance of Malondialdehyde, in Hippocampus (PMID 34266355)
- [Pentylenetetrazole results in increased detection of oxidative stress] which results in increased abundance of Nitric Oxide, in Brain (PMID 35833322)
- [Pentylenetetrazole results in increased detection of oxidative stress] which results in increased abundance of Nitric Oxide, in Hippocampus (PMID 34266355)
- [Pentylenetetrazole results in increased detection of oxidative stress] which results in increased abundance of Reactive Oxygen Species, in Brain (PMID 35833322)
- Thiamine inhibits the reaction [[Pentylenetetrazole results in increased detection of oxidative stress] which results in increased abundance of 8-Hydroxy-2'-Deoxyguanosine], in Cerebral Cortex (PMID 33771525)
- Thiamine inhibits the reaction [[Pentylenetetrazole results in increased detection of oxidative stress] which results in increased abundance of 8-Hydroxy-2'-Deoxyguanosine], in Hippocampus (PMID 33771525)
- Topiramate inhibits the reaction [[Pentylenetetrazole results in increased detection of oxidative stress] which results in increased abundance of Malondialdehyde], in Hippocampus (PMID 34266355)
- Topiramate inhibits the reaction [[Pentylenetetrazole results in increased detection of oxidative stress] which results in increased abundance of Nitric Oxide], in Hippocampus (PMID 34266355)
- Vitamin U inhibits the reaction [Pentylenetetrazole results in increased detection of oxidative stress], in Brain (PMID 35833322)
- Vitamin U inhibits the reaction [[Pentylenetetrazole results in increased detection of oxidative stress] which results in increased abundance of Nitric Oxide], in Brain (PMID 35833322)
- Vitamin U inhibits the reaction [[Pentylenetetrazole results in increased detection of oxidative stress] which results in increased abundance of Reactive Oxygen Species], in Brain (PMID 35833322)
- Pentylenetetrazole results in increased evoked excitatory postsynaptic potential, in CA1 Region, Hippocampal, Pyramidal Cells (PMID 34536444)
- Pentylenetetrazole affects gamma-aminobutyric acid metabolic process, in Hippocampus (PMID 32653415)
- [Pentylenetetrazole affects gamma-aminobutyric acid metabolic process] which results in decreased abundance of gamma-Aminobutyric Acid, in Hippocampus (PMID 32653415)
- Sitagliptin Phosphate inhibits the reaction [[Pentylenetetrazole affects gamma-aminobutyric acid metabolic process] which results in decreased abundance of gamma-Aminobutyric Acid], in Hippocampus (PMID 32653415)
- Pentylenetetrazole affects glutamate metabolic process, in Hippocampus (PMID 32653415)
- [Pentylenetetrazole affects glutamate metabolic process] which results in increased abundance of Glutamic Acid, in Hippocampus (PMID 32653415)
- Sitagliptin Phosphate inhibits the reaction [[Pentylenetetrazole affects glutamate metabolic process] which results in increased abundance of Glutamic Acid], in Hippocampus (PMID 32653415)
- Pentylenetetrazole affects glutathione metabolic process, in Brain (PMID 35833322)
- [Pentylenetetrazole affects glutathione metabolic process] which results in increased abundance of Glutathione, in Brain (PMID 35833322)
- Pentylenetetrazole results in increased glutathione metabolic process, in Hippocampus (PMID 34266355)
- [Pentylenetetrazole results in increased glutathione metabolic process] which results in increased abundance of Glutathione, in Hippocampus (PMID 34266355)
- Topiramate inhibits the reaction [[Pentylenetetrazole results in increased glutathione metabolic process] which results in increased abundance of Glutathione], in Hippocampus (PMID 34266355)
- Vitamin U inhibits the reaction [[Pentylenetetrazole affects glutathione metabolic process] which results in increased abundance of Glutathione], in Brain (PMID 35833322)
- Pentylenetetrazole results in increased glutathione peroxidase activity, in Brain (PMID 35833322)
- Vitamin U inhibits the reaction [Pentylenetetrazole results in increased glutathione peroxidase activity], in Brain (PMID 35833322)
- Pentylenetetrazole results in decreased learning (PMID 32653415)
- Sitagliptin Phosphate inhibits the reaction [Pentylenetetrazole results in decreased learning] (PMID 32653415)
- Pentylenetetrazole results in increased membrane lipid catabolic process, in Cerebral Cortex, Microsomes (PMID 18949505)
- Selenium promotes the reaction [Pentylenetetrazole results in increased membrane lipid catabolic process], in Cerebral Cortex, Microsomes (PMID 18949505)
- Topiramate promotes the reaction [Pentylenetetrazole results in increased membrane lipid catabolic process], in Cerebral Cortex, Microsomes (PMID 18949505)
- Pentylenetetrazole results in decreased memory (PMID 32653415)
- Sitagliptin Phosphate inhibits the reaction [Pentylenetetrazole results in decreased memory] (PMID 32653415)
- Pentylenetetrazole results in increased necrotic cell death, in Hippocampus, Pyramidal Cells (PMID 34266355)
- Topiramate inhibits the reaction [Pentylenetetrazole results in increased necrotic cell death], in Hippocampus, Pyramidal Cells (PMID 34266355)
- [cannabidivarin results in increased negative regulation of response to drug] which results in decreased susceptibility to Pentylenetetrazole, in Body Regions (PMID 30633929)
- Pentylenetetrazole affects nitric oxide metabolic process, in Hippocampus (PMID 33771525)
- Pentylenetetrazole affects nitric oxide metabolic process, in Cerebral Cortex (PMID 33771525)
- [Pentylenetetrazole affects nitric oxide metabolic process] which results in increased abundance of Nitric Oxide, in Hippocampus (PMID 33771525)
- [Pentylenetetrazole affects nitric oxide metabolic process] which results in increased abundance of Nitric Oxide, in Cerebral Cortex (PMID 33771525)
- Thiamine inhibits the reaction [[Pentylenetetrazole affects nitric oxide metabolic process] which results in increased abundance of Nitric Oxide], in Cerebral Cortex (PMID 33771525)
- Thiamine inhibits the reaction [[Pentylenetetrazole affects nitric oxide metabolic process] which results in increased abundance of Nitric Oxide], in Hippocampus (PMID 33771525)
- Pentylenetetrazole results in increased positive regulation of neuronal action potential, in Cerebral Cortex, Neurons, Cells, Cultured (PMID 29596924)
- Pentylenetetrazole results in increased positive regulation of neuronal action potential, in Embryo, Mammalian, Hippocampus, Neurons, Cells, Cultured (PMID 34536444)
- Pentylenetetrazole results in decreased spike train, in Brain, Neurons (PMID 29432603)
- Pentylenetetrazole results in increased superoxide dismutase activity, in Brain (PMID 35833322)
- Vitamin U inhibits the reaction [Pentylenetetrazole results in increased superoxide dismutase activity], in Brain (PMID 35833322)
- Pentylenetetrazole results in increased trans-synaptic signaling, in Embryo, Mammalian, Hippocampus, Neurons, Cells, Cultured (PMID 34536444)
